A KEGG ortholog group

Pathways
  Homologous recombination (map03440)
  Fanconi anemia pathway (map03460)

Diseases
  Autosomal recessive progressive external ophthalmoplegia (H01395)
  Microcephaly, growth restriction, and increased sister chromatid exchange (H02492)

Functional classification
  KEGG Orthology (KO) > Brite Hierarchies > Protein families: genetic information processing > DNA replication proteins
  KEGG Orthology (KO) > Brite Hierarchies > Protein families: genetic information processing > DNA repair and recombination proteins
  Enzymes > 5. Isomerases > 5.6  Isomerases altering macromolecular conformation > 5.6.2  Enzymes altering nucleic acid conformation > 5.6.2.1  DNA topoisomerase
  DNA replication proteins > Eukaryotic type > DNA Topoisomerases
  DNA repair and recombination proteins > Eukaryotic type > DSBR (double strand breaks repair) > HR (homologous recombination) > Bloom's syndrome complex (BTR)
  DNA repair and recombination proteins > Eukaryotic type > DSBR (double strand breaks repair) > FA (Fanconi anemia) pathway > Bloom's syndrome complex (BTR)

This ortholog is DNA topoisomerase III.
KEGG ortholog K03165
Symbol: TOP3
EC: 5.6.2.1

Genes in model organisms
  Homo sapiens (human): TOP3A, TOP3B
  Mus musculus (house mouse): Top3a, Top3b
  Drosophila melanogaster (fruit fly): Top3alpha, Top3beta
  Caenorhabditis elegans (nematode): Y48C3A.14, top-3
  Saccharomyces cerevisiae (budding yeast): TOP3
  Arabidopsis thaliana (thale cress): AT2G32000, TOP3A
  Rattus norvegicus (rat): Top3b, Top3a
  Danio rerio (zebrafish): top3a, top3b
  Schizosaccharomyces pombe (fission yeast): top3
  Oryza sativa japonica (Japanese rice): TOP3B, 9269718

Cross-references
  COG: COG0550
  GO: 0003917

References
  Wallis JW et al. A hyper-recombination mutation in S. cerevisiae identifies a novel eukaryotic topoisomerase. Cell 58:409-19 (1989) PMID:2546682
  Yang J et al. Human topoisomerase IIIalpha is a single-stranded DNA decatenase that is stimulated by BLM and RMI1. J Biol Chem 285:21426-36 (2010) doi:10.1074/jbc.M110.123216
